Connectivity of differentially expressed genes in the important signaling pathway following mixed PCBs exposure in human PBMC in vitro depicting the connectivity between genes expressed (with ≥1.5 fold change, t-test, p <0.05)
Transcriptional profiling and biological pathway analysis of human equivalence PCB exposure in vitro: Indicator of Disease and disorder development in humans. Somiranjan Ghosh, et al. Environ Res. ;138:202-216. PMC4739739, F3

Connectivity of differentially expressed genes in the important signaling pathway following mixed PCBs exposure in human PBMC in vitro depicting the connectivity between genes expressed (with ≥1.5 fold change, t-test, p <0.05). Geometric figures in red denote up-regulated genes and those are green indicate down-regulation. Genes in the top 6 networks (our experimental 100 gene sets) were allowed to grow our pathway with the direct/indirect relationship from the IPA knowledge base with the stringent filter, experimentally observed, those who were only from human study. Solid interconnecting lines show the genes that are directly connected and the dotted lines signify the indirect connection between the genes and cellular functions. Canonical functions (signaling) that are highly represented are shown within the box. Genes in uncolored notes were not identified as differentially expressed in our experiment and were integrated into computational generated networks based on evidence stored in the IPA knowledge base indicating relevance of this network.

Text mining of the figure suggests these Homo sapiens genes: RBMS1, CP, NFYC, PKP2, UHMK1, PARP10, RBBP7, VPS37B, EED, RPL15, GLS, MYCBP2, VPS37A, VPS37C, SUZ12, PDCOS, TAF1A, HTATIP2, MYT1, JUP, VPS28, GART, LMNA, ZNF217, TNPO2, ING3, GUK1, AGAP2, SON, BCR, RELB, MAPK9, RELA, IFNAR2, MAP2K2, TES, NFKB2, PRKDC, MORC2, SRSF9, GRB2, TRIB2, HBB, AXL, GNAS, EMP3, ATP2A2, CCNA2, TK1, STK11, GABPA, WTAP, DAB2, GNB1, DHPS, PHKA2, YWHAQ, RGS7, SNAP23, ALPL, SACS, KEAP1, STX4, PGRMC1, CYP11A1, MEF2D, DPP3
